A lipid-related gene of Drosophila melanogaster (LIPID MAPS Proteome Database).

GO function: actin binding (IDA); cytoskeletal protein binding (ISS); microtubule binding (IDA); phospholipid binding (IEA)
GO process: endocytosis (IMP); endosome transport via multivesicular body sorting pathway (IMP); mitotic cytokinesis (IMP); ovarian follicle cell development (TAS); plasma membrane organization (TAS); regulation of multivesicular body size involved in endosome transport (IMP); wound healing (IMP); zonula adherens assembly (TAS)
GO component: adherens junction (IDA); apical plasma membrane (IDA); apicolateral plasma membrane (TAS); spectrin (ISS)
Domains: Actinin_actin-bd_CS; CH-domain; PH_dom-spectrin-type; Pleckstrin homology domain; Pleckstrin homology-like domain; SH3_domain; Spectrin/alpha-actinin; Spectrin_repeat

This is kst, karst (Drosophila melanogaster).